L-lysine biosynthesis via DAP pathway in Azotobacter vinelandii (strain DJ / ATCC BAA-1303)

Class: Amino-acid biosynthesis

Sub-pathway: (S)-tetrahydrodipicolinate from L-aspartate
Step 4 of 4: 4-hydroxy-tetrahydrodipicolinate reductase, gene dapB (Avin_42950), UniProt C1DFM1, EC 1.17.1.8
  (S)-2,3,4,5-tetrahydrodipicolinate + NAD(+) + H2O = (2S,4S)-4-hydroxy-2,3,4,5-tetrahydrodipicolinate + NADH + H(+) [RHEA:35323]
  (S)-2,3,4,5-tetrahydrodipicolinate + NADP(+) + H2O = (2S,4S)-4-hydroxy-2,3,4,5-tetrahydrodipicolinate + NADPH + H(+) [RHEA:35331]
  Location: Cytoplasm
  Evidence for the pathway: by sequence model

Sub-pathway: DL-2,6-diaminopimelate from LL-2,6-diaminopimelate
Step 1 of 1: Diaminopimelate epimerase, gene dapF (Avin_47710), UniProt C1DJ56, EC 5.1.1.7
  (2S,6S)-2,6-diaminopimelate = meso-2,6-diaminopimelate [RHEA:15393]
  Location: Cytoplasm
  Evidence for the pathway: by sequence model
